Glycine biosynthesis in Staphylococcus aureus (strain USA300 / TCH1516)

Class: Amino-acid biosynthesis

Sub-pathway: glycine from L-serine
Step 1 of 1: Serine hydroxymethyltransferase, gene glyA (USA300HOU_2103), UniProt A8YY80, EC 2.1.2.1
  (6R)-5,10-methylene-5,6,7,8-tetrahydrofolate + glycine + H2O = (6S)-5,6,7,8-tetrahydrofolate + L-serine [RHEA:15481]
  Cofactors: pyridoxal 5'-phosphate
  Location: Cytoplasm
  Function: Catalyzes the reversible interconversion of serine and glycine with tetrahydrofolate (THF) serving as the one-carbon carrier. This reaction serves as the major source of one-carbon groups required for the biosynthesis of purines, thymidylate, methionine, and other important biomolecules. Also exhibits THF-independent aldolase activity toward beta-hydroxyamino acids, producing glycine and aldehydes, via a retro-aldol mechanism.
  Evidence for the pathway: by sequence model
